Organism: Homo sapiens

Regulation collected from pathway and interaction resources:
1. Signalling regulators without a cited paper, each acts on [this complex]: IL6 [CellPhoneDB]

Intercellular roles and location: ecm, extracellular, receptor, secreted, transmembrane

Target: IL6+IL6R+IL6ST
Identifier: complex of P05231_P08887_P40189